# SIX1
Organism: Homo sapiens
Identifier: Q15475
Protein name: Homeobox protein SIX1

Regulation collected from pathway and interaction resources:
- CSNK2A1+CSNK2B complex inhibits SIX1 [SPIKE; PMID 10801845]
- FOXI1 (Forkhead box protein I1) activates SIX1 [SPIKE; PMID 17035528]
- AR (Androgen receptor) regulates transcription of SIX1 [HTRIdb; PMID 20610535]
- hsa-miR-185 targets the mRNA of SIX1 [miRTarBase; PMID 20603620]
- hsa-miR-204-5p targets the mRNA of SIX1 [miRTarBase; PMID 25157435]
- hsa-miR-30b-5p targets the mRNA of SIX1 [miRTarBase; PMID 24593661]
- hsa-miR-7160-3p targets the mRNA of SIX1 [miRTarBase; PMID 33686961]
- Binding partners, no direction known: CCDC85B [HPRD, SPIKE; PMID 16189514]; EYA2 [DIP, HINT, HPRD, HuRI, IntAct, SPIKE; PMID 23435380, 10906137, 19497856, 20211142, 21516116, 16189514]; EYA4 [HPRD, SPIKE; PMID 15492887]; H2AP [HINT, HuRI, IntAct; PMID 33961781, 32296183]; MDFI [HPRD, InnateDB, SPIKE; PMID 16189514, 16713569]; TLE1 [HPRD, SPIKE; PMID 12441302, 16189514]; TLE5 [HINT, HPRD, HuRI, InnateDB, IntAct, SPIKE; PMID 12441302, 25910212, 25416956, 32296183, 16713569]

Intercellular roles and location: intracellular